Compound: Ferritin
KEGG compound C19608

Reactions
* Apoferritin + n Fe3+ <=> Ferritin (R09422)

Pathways
* Porphyrin metabolism (map00860)

Comment
* A major iron storage protein

Cross-references
* CAS: 9007-73-2
* PubChem: 124490277
* ChEBI: 82594
